PLCD1 (Homo sapiens): relations recorded in HumanCyc
The pairs below are inferred automatically from reactions and complexes. Any citations are for those, not for the pair itself.

PLCD1 catalyses a step that follows the step catalysed by TPTE2 [PMID 9588182].
PLCD1 catalyses a step that precedes the step catalysed by AGK [PMID 9588182]; CEPT1 [PMID 1644792, 2167438, 7607669, 7612006, 7633416, 7789993 and 18 more]; DAGLA [PMID 1333955, 1644792, 2550068, 2841328, 7890667, 8407970 and 16 more]; DAGLB [PMID 1333955, 1644792, 2550068, 2841328, 7890667, 8407970 and 16 more]; DGAT1 [PMID 1644792, 2167438, 7607669, 7612006, 7633416, 7789993 and 18 more]; DGAT2 [PMID 1644792, 2167438, 7607669, 7612006, 7633416, 7789993 and 18 more]; DGKA [PMID 1333955, 1644792, 2167438, 2175712, 2550068, 2841328 and 33 more]; DGKB [PMID 1333955, 1644792, 2167438, 2175712, 2550068, 2841328 and 33 more]; DGKD [PMID 1333955, 1644792, 2167438, 2175712, 2550068, 2841328 and 33 more]; DGKE [PMID 1333955, 1644792, 2175712, 2550068, 2841328, 7890667 and 17 more]; DGKG [PMID 1333955, 1644792, 2167438, 2175712, 2550068, 2841328 and 33 more]; DGKH [PMID 1333955, 1644792, 2167438, 2175712, 2550068, 2841328 and 33 more]; DGKI [PMID 1333955, 1644792, 2167438, 2175712, 2550068, 2841328 and 33 more]; DGKK [PMID 1333955, 1644792, 2175712, 2550068, 2841328, 7890667 and 17 more]; DGKQ [PMID 1333955, 1644792, 2167438, 2175712, 2550068, 2841328 and 33 more]; DGKZ [PMID 1333955, 1644792, 2167438, 2175712, 2550068, 2841328 and 33 more]; INPP5F [PMID 9588182]; LIPE [PMID 8812477, 9588182]; MOGAT1 [PMID 9588182]; MOGAT3 [PMID 9588182]; SELENOI [PMID 1644792, 2167438, 7607669, 7612006, 7633416, 7789993 and 18 more].